Sutimlimab (USAN/INN)
KEGG drug D11530
Also called: Sutimlimab (genetical recombination) (JAN); Sutimlimab-jome; Enjaymo (TN)

[Properties]
  Formula: C6436H9912N1700O2016S46
  Exact mass: 144743.2507
  Mol weight: 144832.82
  Type: Peptide Monoclonal antibody
  Sequence: (Heavy chain) EVQLVESGGG LVKPGGSLRL SCAASGFTFS NYAMSWVRQA PGKGLEWVAT ISSGGSHTYY LDSVKGRFTI SRDNSKNTLY LQMNSLRAED TALYYCARLF TGYAMDYWGQ GTLVTVSSAS TKGPSVFPLA PCSRSTSEST AALGCLVKDY FPEPVTVSWN SGALTSGVHT FPAVLQSSGL YSLSSVVTVP SSSLGTKTYT CNVDHKPSNT KVDKRVESKY GPPCPPCPAP EFEGGPSVFL FPPKPKDTLM ISRTPEVTCV VVDVSQEDPE VQFNWYVDGV EVHNAKTKPR EEQFNSTYRV VSVLTVLHQD WLNGKEYKCK VSNKGLPSSI EKTISKAKGQ PREPQVYTLP PSQEEMTKNQ VSLTCLVKGF YPSDIAVEWE SNGQPENNYK TTPPVLDSDG SFFLYSRLTV DKSRWQEGNV FSCSVMHEAL HNHYTQKSLS LSLGK (Light chain) QIVLTQSPAT LSLSPGERAT MSCTASSSVS SSYLHWYQQK PGKAPKLWIY STSNLASGVP SRFSGSGSGT DYTLTISSLQ PEDFATYYCH QYYRLPPITF GQGTKLEIKR TVAAPSVFIF PPSDEQLKSG TASVVCLLNN FYPREAKVQW KVDNALQSGN SQESVTEQDS KDSTYSLSST LTLSKADYEK HKVYACEVTH QGLSSPVTKS FNRGEC (Disulfide bridge: H22-H96, H132-L216, H145-H201, H224-H'224, H227-H'227, H259-H319, H365-H423, H'22-H'96, H'132-L'216, H'145-H'201, H'259-H'319, H'365-H'423, L23-L89, L136-L196, L'23-L'89, L'136-L'196)

[Efficacy]
  Anti-anemic, Anti-complement C1s antibody

[Diseases]
  Cold agglutinin disease

[Targets]
  C1S

[Pathways of the targets]
  Complement and coagulation cascades (hsa04610)

[Classification]
  Anatomical Therapeutic Chemical (ATC) classification > L ANTINEOPLASTIC AND IMMUNOMODULATING AGENTS > L04 IMMUNOSUPPRESSANTS > L04A IMMUNOSUPPRESSANTS > L04AJ Complement inhibitors > L04AJ04 Sutimlimab
  USP drug classification > Immunological Agents > Immunological Agents, Other > Complement Inhibitors > Sutimlimab
  Therapeutic category of drugs in Japan > 6  Agents against pathologic organisms and parasites > 63  Biological preparations > 639  Miscellaneous > 6399  Others
  Target-based classification of drugs > Enzymes > Hydrolases (EC3) > Serine peptidases > C1S
  New drug approvals in the USA [br08319.html] > New molecular entities and new therapeutic biological products
  New drug approvals in Europe [br08329.html] > European public assessment reports (EPAR) authorised medicine
  New drug approvals in Japan [br08318.html] > Drugs with new active ingredients
  New drug approvals in the USA, Europe and Japan [br08328.html] > Approval dates by FDA, EMA and PMDA

[Comment]
  Therapeutic category: 6399
  ATC code: L04AJ04
  Product: D11530<JP/US>

[Cross-references]
  CAS: 2049079-64-1
  PubChem: 384585506
